1,8-cineole,[reduced flavodoxin]:oxygen oxidoreductase (2-endo-hydroxylating)
KEGG reaction R08784

Equation:
1,8-Cineole + Reduced flavodoxin + Oxygen <=> 6-endo-Hydroxycineole + Oxidized flavodoxin + H2O

Compounds:
* H2O (C00001, H2O)
* Oxygen (C00007, O2)
* Reduced flavodoxin (C02745)
* Oxidized flavodoxin (C02869)
* 6-endo-Hydroxycineole (C03092, C10H18O2)
* 1,8-Cineole (C09844, C10H18O)

Substrate-product pairs:
* 6-endo-Hydroxycineole / 1,8-Cineole (RC01218)

Pathways:
* Monoterpenoid biosynthesis (map00902)
* Biosynthesis of secondary metabolites (map01110)

Enzymes:
* 1,8-cineole 2-endo-monooxygenase (EC 1.14.14.133)
* Transferred to (EC 1.14.13.156)

Orthologs:
* 1,8-cineole 2-endo-monooxygenase (P450cin, CYP176A1, K21120)

Cross-references:
* RHEA: 32902

References:
* Trudgill PW. Microbial metabolism of monoterpenes--recent developments. Biodegradation 1:93-105 (1990) PMID:1368150
